Pathway figure: MicroRNA-4500 Inhibits Migration, Invasion, and Angiogenesis of Breast Cancer Cells via RRM2-Dependent MAPK Signaling Pathway
Paper: MicroRNA-4500 Inhibits Migration, Invasion, and Angiogenesis of Breast Cancer Cells via RRM2-Dependent MAPK Signaling Pathway. Shaoying Li, et al. Mol Ther Nucleic Acids. 2020 Sep 4;21:278-289. PMC7330432, F10
Text mining of the figure suggests these Homo sapiens genes: MIR4500, RRM2, PCNA, TIMP2

Caption: The Mechanism of miR-4500 in Breast Cancer Cells with the Involvement of RRM2 and the MAPK Signaling PathwayOverexpression of miR-4500 downregulates RRM2 to inhibit the activation of the MAPK signaling pathway, thus inhibiting proliferation, invasion, migration, and tumor angiogenesis and promoting apoptosis of breast cancer cells.
